EC 2.2.1.6: acetolactate synthase (BRENDA) (part 3 of 20)
Reaction: 2 pyruvate = 2-acetolactate + CO2

Natural substrates and products (continued):
- 2 pyruvate => 2-acetolactate + CO2 (irreversible decarboxylation of pyruvate); Salmonella enterica subsp. enterica serovar Typhimurium, Saccharomyces cerevisiae, Pseudomonas aeruginosa, Escherichia coli, Mycobacterium tuberculosis, Mycobacterium tuberculosis H37Rv [Gokhale 2015]
- 2-oxobutyrate + pyruvate -> (S)-2-aceto-2-hydroxybutyrate + CO2; Saccharomyces cerevisiae, Arabidopsis thaliana [Garcia 2017a]
- 2-oxobutyrate + pyruvate -> 2-aceto-2-hydroxybutyrate + CO2; Mycobacterium tuberculosis [Gokhale 2015]
- 2-oxobutyrate => 2-ethyl-2-hydroxy-3-oxopentanoate + CO2; Escherichia coli [Gokhale 2015]
- 2-oxoisovalerate -> isobutyraldehyde + CO2; Bacillus subtilis, Bacillus subtilis PY79 [Sommer 2015]
- pyruvate + 2-oxobutyrate -> (S)-acetohydroxybutyrate + CO2 (stereospecific reaction); Escherichia coli [McCourt 2005]
- pyruvate + 2-oxobutyrate -> 2-aceto-2-hydroxybutyrate + CO2; Escherichia coli, Thermotoga maritima, Helianthus annuus, Helianthus annuus HA89, Arabidopsis thaliana, Saccharomyces cerevisiae [Chipman 2006, Eram 2015, Ochogavia 2014, Garcia 2017b, Lonhienne 2018]
- pyruvate + 2-oxobutyrate -> 2-aceto-2-hydroxybutyrate + CO2 (first committed step in the biosynthesis of isoleucine); Mycobacterium tuberculosis, Mycobacterium tuberculosis H37Rv [Choi 2006]
- pyruvate + 2-oxobutyrate -> 2-acetohydroxybutyrate + CO2; Saccharomyces cerevisiae [Lonhienne 2017b]
- pyruvate + 2-oxobutyrate -> acetohydroxybutyrate + CO2; Corynebacterium glutamicum, Corynebacterium glutamicum VWB-1, Corynebacterium glutamicum IWJ001 [Liu 2019]
- pyruvate + 2-oxobutyrate => 2-aceto-2-hydroxybutyrate + CO2; Mycobacterium tuberculosis, Mycobacterium tuberculosis H37Rv [Baig 2013, Baig 2014]
- pyruvate + 2-oxobutyrate => 2-aceto-2-hydroxybutyrate + CO2 (irreversible decarboxylation of pyruvate); Salmonella enterica subsp. enterica serovar Typhimurium, Saccharomyces cerevisiae, Pseudomonas aeruginosa, Escherichia coli, Mycobacterium tuberculosis, Mycobacterium tuberculosis H37Rv [Gokhale 2015]
- pyruvate + pyruvate -> 2-acetolactate + CO2; Thermotoga maritima, Saccharomyces cerevisiae [Eram 2015, Lonhienne 2017a]
- pyruvate -> (S)-2-acetolactate + CO2 (the enzyme is the first common enzyme in the pathway for the biosynthesis of branched-chain amino acids, overview); Escherichia coli, Saccharomyces cerevisiae [McCourt 2005]
- pyruvate -> 2-acetolactate + CO2; Escherichia coli [Chipman 2006]
- pyruvate -> 2-acetolactate + CO2 (first committed step in the biosynthesis of valine and leucine); Mycobacterium tuberculosis, Mycobacterium tuberculosis H37Rv [Choi 2006]
- pyruvate -> 2-acetolactate + CO2 (the enzyme catalyzes the first committed step in the biosynthesis of valine, leucine, and isoleucine); Saccharomyces cerevisiae, Brassica rapa subsp. oleifera, Nicotiana tabacum, Mycobacterium tuberculosis, Mycobacterium tuberculosis H37Rv [Lee 2006, Wang 2007, Kim 2005, Karim 2006, Choi 2005, Le 2005c]
- pyruvate -> 2-acetolactate + CO2 (the enzyme catalyzes the first committed step in the biosynthesis of valine, leucine, and isoleucine, overview); Corynebacterium glutamicum [Elisakova 2005]
- pyruvate -> 2-acetolactate + CO2 (the enzyme catalyzes the first committed step in the biosynthesis of valine, leucine, and isoleucine, regulation, overview); Escherichia coli K-12 [Lee 2005]
- pyruvate -> ?; Saccharomyces cerevisiae, Bacillus subtilis, Nicotiana tabacum [Ryan 1974, Holtzclaw 1975, Kil 1998]
- pyruvate -> ? (catabolic enzyme is involved in 2,3-butanediol pathway); Serratia marcescens, Leuconostoc mesenteroides [Joo 1998, Phalip 1995]
- pyruvate -> ? (constitutive high expression, the enzyme is active only under conditions of pyruvate excess); Lactococcus lactis [Snoep 1992]
- pyruvate -> ? (first enzyme unique to biosynthesis of the branched chain amino acids Val, Leu, and Ile); Zea mays, Nicotiana tabacum, Arabidopsis thaliana, Salmonella enterica subsp. enterica serovar Typhimurium, Escherichia coli, Cereibacter sphaeroides, Triticum aestivum, Hordeum vulgare [Singh 1988a, Mazur 1987, Shaner 1984, DeFelice 1982, Semeraro 1977, Chang 1997a, Chang 1998, Hill 1997, Southan 1996, Singh 1992, Chong 1997, Chang 1997b]
- pyruvate -> ? (isoenzyme AHAS I enables a bacterium to cope with poor carbon sources, which lead to low endogenous pyruvate concentrations); Salmonella enterica subsp. enterica serovar Typhimurium, Escherichia coli [Barak 1987]
- pyruvate -> ? (isoenzyme I is regulated by Leu and Val); Salmonella enterica subsp. enterica serovar Typhimurium, Escherichia coli [DeFelice 1982]
- pyruvate -> ? (isoenzyme II is regulated by Leu); Salmonella enterica subsp. enterica serovar Typhimurium, Escherichia coli [DeFelice 1982]
- pyruvate -> ? (isoenzyme II is regulated by Leu, Ile and Val); Salmonella enterica subsp. enterica serovar Typhimurium, Escherichia coli [DeFelice 1982]
- pyruvate -> ? (key enzyme in synthesis of branched-chain amino acids); Euglena gracilis [Oda 1982]
- pyruvate -> ? (production of isoenzyme AHS I is under multivalent control by Val and Leu, production of isoenzyme AHS II is under multivalent control by Ile, Val and Leu); Escherichia coli [Blatt 1972]
- pyruvate -> ? (the enzyme plays a role in not only preventing intracellular acidification but also supplying alpha-acetolactate as an intermediate of branched chain amino acids biosynthesis); Serratia marcescens [Joo 1998]
- pyruvate -> ? (the expression is negatively controlled by Val. Leu and Ile slightly stimulate the enzyme production); Arthrospira platensis [Riccardi 1988]
- pyruvate <=> 2-acetolactate + CO2 (first step in the biosynthesis of valine, overview); Escherichia coli [Vinogradov 2006]
- pyruvate <=> 2-acetolactate + CO2 (the enzyme catalyzes the first committed step in the biosynthesis of valine, leucine, and isoleucine); Nicotiana tabacum [Le 2005b]
- pyruvate; comment, then products: the enzyme catalyzes the first committed step in the biosynthesis of valine, leucine, and isoleucine 2-acetolactate + CO2; Escherichia coli [Kaplun 2006]

Substrates and products:
- ThDP-dependent cyclohexane-1,2-dione hydrolase (CDH) is able to form (S)-acetoin with particularly high enantioselectivity (up to 95%ee) by all three possible pathways: homocoupling of pyruvate, homocoupling of acetaldehyde, or cross-coupling of acetaldehyde (as acceptor) and pyruvate (as donor), high enantioselectivity in the CDH-catalyzed formation of (S)-acetoin. An unprecedented non-acetolactate pathway for the homocoupling of pyruvate explains the high enantioselectivity in the CDH-catalyzed formation of (S)-acetoin, enzymatic formation of highly enantioenriched acetoin from two molecules of pyruvate occurs without the release of acetaldehyde or acetolactate, competition assay, mechanism, overview; Azoarcus sp., Azoarcus sp. 22Lin [Loschonsky 2014c]
- a valine and a phenylalanine residue hydrophobically interact with the methyl substituent of pyruvate. A mutation of either Val375 or Phe109 is detrimental for unimolecular catalytic steps in which tetrahedral intermediates are involved, such as substrate addition to the cofactor and product liberation. Val375 and Phe109 to not only conjointly mediate substrate binding and specificity but moreover to ensure a proper orientation of the donor substrate and intermediates for correct orbital alignment in multiple transition states; Escherichia coli [Steinmetz 2010]
- acetohydroxybutyrate is preferably formed, isozyme AHAS I can also form peracetate from synthetic acetolactate; Escherichia coli [Vinogradov 2006]
- acetolactate synthase AlsS is able to catalyze the decarboxylation of 2-oxoisovalerate both in vivo and in vitro; Bacillus subtilis, Bacillus subtilis 168 [Atsumi 2009]
- assay method with indirect quantitation of alpha-acetolactate by measuring acetoin formation; Pyrococcus furiosus [Nguyen 2016]
- asymmetric intermolecular crossed aldehyde-ketone condensation through enzymatic carboligation reaction. Carboligation reactions catalyzed by the ThDP-dependent enzyme YerE with pyruvate and an acceptor substrate can lead to tertiary alcohols, (R)-phenylacetylcarbinol derivatives, (S )-acetolactate, and (S)-acetoin, overview; Yersinia pseudotuberculosis, Yersinia pseudotuberculosis O:VI [Lehwald 2010]
- detection of nonenzymatic acetoin formation from acetolactate in the assay; Klebsiella pneumoniae, Klebsiella pneumoniae KG1, Klebsiella pneumoniae KG-1 [Guo 2014]
- enzyme additionallly displays 2-ketoisovalerate decarboxylase activity; Bacillus subtilis [Atsumi 2009]
- in addition to its physiological C-C bond-cleavage activity, CDH catalyzes the asymmetric cross-benzoin reaction of a broad variety of aromatic aldehydes and pyruvate. In the case of the sterically demanding 4-(tert-butyl)benzaldehyde and 2-naphthaldehyde, the respective 2-hydroxyketone products are obtained in high yield. The recombinant CDH shows the same C-C bond-cleavage and C-C bond-formation activity as the enzyme purified from its native source, Azoarcus sp. strain 22Lin. Enzyme CDH catalyzes the asymmetric cross-benzoin reaction of aromatic aldehydes and (decarboxylated) pyruvate (up to quantitative conversion, 92-99% ee). The enzyme accepts also hydroxybenzaldehydes and nitrobenzaldehydes. On a semipreparative scale, sterically demanding 4-(tert-butyl)benzaldehyde and 2-naphthaldehyde are transformed into the corresponding 2-hydroxy ketone products in high yields, enzyme substrate specificity and enantioselectivity, overview; Azoarcus sp., Azoarcus sp. 22Lin [Loschonsky 2014b]
- isozyme I is not specific for 2-oxobutanoate over pyruvate as an acceptor substrate. Residues Gln480 and Met476 in AHAS I replace the Trp and Leu residues conserved in other acetohydroxyacid synthases and lead to accelerated ligation and product release steps. This difference in kinetics accounts for the unique specificity, reversibility and allosteric response of AHAS I; Escherichia coli [Belenky 2012]
- non-enzymatic decarboxylation of acetolactate to acetoin; Thermus thermophilus, Thermus thermophilus HB8 / ATCC 27634 / DSM 579 [Cheng 2016]
- residue Glu47 has a crucial catalytic role for it in the carboligation of the acceptor and the hydroxyethyl-thiamine diphosphate enamine intermediate. The Glu47-cofactor proton shuttle acts in concert with Gln110 in the carboligation. Either the transient oxyanion on the acceptor carbonyl is stabilized by H-bonding to the glutamine side chain, or carboligation involves glutamine tautomerization and the elementary reactions of addition and protonation occur in a concerted manner. Gln110 and Glu47 have global catalytic roles, being engaged in all major bond-breaking and bond-making steps. Lys159 has a minor effect on the kinetics and specificity of isoform AHAS II, far less than does Arg276,which influences the specificity for a 2-ketoacid as a second substrate. His251 has a large effect on donor substrate binding, but this effect masks any other effects of replacement of His251; Escherichia coli [Vyazmensky 2011]
- sll1981 functions as L-myo-inositol 1-phosphate synthase, MIPS, EC 5.5.1.4, overview; Synechocystis sp. [Chatterjee 2006]
- substrate specificity ratios of isozymes I-III, substrate recognition mechanism, overview; Escherichia coli [McCourt 2005]
- the product of this enzyme-catalyzed reaction is either 2-acetolactate or 2-aceto-2-hydroxybutyrate obtained from self-condensation of pyruvate or condensation of puruvate and 2-ketobutyrate, respectively; Salmonella enterica subsp. enterica serovar Typhimurium, Saccharomyces cerevisiae, Pseudomonas aeruginosa, Mycobacterium tuberculosis, Mycobacterium tuberculosis H37Rv [Gokhale 2015]
- the product of this enzyme-catalyzed reaction is either 2-acetolactate or 2-aceto-2-hydroxybutyrate obtained from self-condensation of pyruvate or condensation of pyruvate and 2-oxobutyrate, respectively. Substrate specificities of isozymes: isozymes AHAS II and AHAS III prefer 2-oxobutyrate as the second substrate whereas such selectivity is not observed in case of isozyme AHAS I. Isozymes AHAS I and AHAS II are capable of self condensing 2-oxobutyrate to form 2-ethyl-2-hydroxy-3-oxopentanoate; Escherichia coli [Gokhale 2015]
- the specificity of AHAS for 2-ketoacids as acceptor substrates is due to an arginine residue which probably interacts with the carboxylate of the second substrate, e.g., Arg276 in AHAS II. Mutants altered at this arginine can utilize aromatic aldehydes as second substrate and form chiral arylacyl carbinols. Mechanistically, carboligation occurs after rate-determining formation of hydroxyethyl-thiamine diphosphate. A faster rate constant for product release when the alkyl group derived from the acceptor substrate is ethyl compared to methyl plays a major role in product specificity. The crucial role of a Trp residue, i.e. Trp 464 in AHAS II, in determining specificity may be due to control of a conformational change involved in product release rather than to affinity for 2-ketobutyrate; Escherichia coli [Chipman 2009]
- 1-(1,3-benzodioxol-5-yloxy)propan-2-one + pyruvate -> ? + CO2; Yersinia pseudotuberculosis, Yersinia pseudotuberculosis O:VI [Lehwald 2010]
- 1-(2-bromo-5-hydroxyphenoxy)propan-2-one + pyruvate -> ? + CO2; Yersinia pseudotuberculosis [Lehwald 2010]
- 1-(naphthalen-2-yloxy)propan-2-one + pyruvate -> ? + CO2; Yersinia pseudotuberculosis [Lehwald 2010]
- 1-(phenylsulfanyl)propan-2-one + pyruvate -> ? + CO2; Yersinia pseudotuberculosis [Lehwald 2010]
- 1-naphthaldehyde + pyruvate -> (1R)-1-hydroxy-1-(naphthalen-1-yl)propan-2-one + CO2; Azoarcus sp., Azoarcus sp. 22Lin [Loschonsky 2014b]
- 1-phenoxypropan-2-one + pyruvate -> 3-hydroxy-3-methyl-4-phenoxybutan-2-one + CO2; Azoarcus sp., Azoarcus sp. 22Lin [Loschonsky 2014a]
- 1-phenoxypropan-2-one + pyruvate -> ? + CO2; Yersinia pseudotuberculosis [Lehwald 2010]
- 2 butane-2,3-dione -> acetylacetoin + acetoin (homocoupling of butane-2,3-dione by the wild-type enzyme, no activity with mutant H28A/N484A); Azoarcus sp., Azoarcus sp. 22Lin [Loschonsky 2014a]
- 2 pyruvate -> (S)-acetoin + 2 CO2 (enzymatic formation of highly enantioenriched acetoin from two molecules of pyruvate occurs without the release of acetaldehyde or acetolactate; product: 87-90%ee); Azoarcus sp., Azoarcus sp. 22Lin [Loschonsky 2014c]
- 2 pyruvate -> (S)-acetoin + 2 CO2 (in the absence of aldehydes, CDH catalyzes the decarboxylation and homocoupling of pyruvate to provide (S)-acetoin (3-hydroxybutan-2-one) with remarkably high enantioselectivity (up to 93%ee)); Azoarcus sp., Azoarcus sp. 22Lin [Loschonsky 2014a]
- 2 pyruvate -> (S)-acetolactate + CO2; Yersinia pseudotuberculosis, Yersinia pseudotuberculosis O:VI, Thermus thermophilus, Thermus thermophilus HB8 / ATCC 27634 / DSM 579, Geobacillus stearothermophilus [Lehwald 2010, Cheng 2016, Porat 2004]
- 2 pyruvate -> 2-acetolactate + CO2; Bacillus subtilis, Bacillus subtilis 168, Bacillus anthracis, Escherichia coli, Nicotiana tabacum, Pseudomonas sp., Pseudomonas sp. Lm10, Mycobacterium tuberculosis, Mycobacterium tuberculosis H37Rv, Haloferax volcanii, Haloferax volcanii DSM 3757, Thermotoga maritima DSM 3109, Oryza sativa Japonica Group [Atsumi 2009, Choi 2007b, Vyazmensky 2011, Yoon 2010, Pham 2010, Lang 2011, Choi 2010, Belenky 2012, Singh 2011, Vyazmensky 2000, Eram 2015, Fang 2020]
- 2 pyruvate -> 2-acetolactate + CO2 (60fold higher specificity for 2-ketobutyrate over pyruvate as acceptor); Escherichia coli [Steinmetz 2010]
- 2 pyruvate -> 2-acetolactate + CO2 (activated enzyme ALS catalyzes the condensation and decarboxylation of two pyruvates to one 2-acetolactate); Pyrococcus furiosus [Nguyen 2016]
- 2 pyruvate -> 2-acetolactate + CO2 (catalytic subunit ilvG shows positive cooperativity towards substrate and cofactors); Mycobacterium tuberculosis, Mycobacterium tuberculosis H37Rv [Singh 2011]
- 2 pyruvate -> 2-acetolactate + CO2 (condensation reaction); Haemophilus influenzae [Choi 2007a]
- 2 pyruvate -> 2-acetolactate + CO2 (product: product decarboxylates spontaneously to final product acetoin (i.e. 3-hydroxybutanone), which is a major product at temperatures below 80°C. Acetolactate synthase ALS, which is involved in branched-chain amino acid biosynthesis, is responsible and deletion of the Als gene abolishes acetoin production); Pyrococcus furiosus [Nguyen 2016]
- 2-acetyl-2-hydroxycyclohexanone + pyruvate -> 1-(1-hydroxycyclohexyl)ethanone + CO2; Azoarcus sp. [Loschonsky 2014a]
- 2-bromobenzaldehyde + pyruvate -> (R)-1-hydroxy-1-(2-bromophenyl)propan-2-one + CO2; Azoarcus sp., Azoarcus sp. 22Lin [Loschonsky 2014b]
- 2-chlorobenzaldehyde + pyruvate -> (R)-1-hydroxy-1-(2-chlorophenyl)propan-2-one + CO2; Azoarcus sp., Azoarcus sp. 22Lin [Loschonsky 2014b]
- 2-chlorobenzaldehyde + pyruvate -> ? + CO2; Yersinia pseudotuberculosis [Lehwald 2010]
- 2-fluorobenzaldehyde + pyruvate -> (R)-1-hydroxy-1-(2-fluorophenyl)propan-2-one + CO2; Azoarcus sp. [Loschonsky 2014b]
- 2-hydroxybenzaldehyde + pyruvate -> (R)-1-hydroxy-1-(2-hydroxyphenyl)propan-2-one + CO2; Azoarcus sp. [Loschonsky 2014b]
- 2-iodobenzaldehyde + pyruvate -> (R)-1-hydroxy-1-(2-iodophenyl)propan-2-one + CO2; Azoarcus sp. [Loschonsky 2014b]
- 2-methoxybenzaldehyde + pyruvate -> (R)-1-hydroxy-1-(2-methoxyphenyl)propan-2-one + CO2; Azoarcus sp. [Loschonsky 2014b]
- 2-methylbenzaldehyde + pyruvate -> (R)-1-hydroxy-1-(2-methylphenyl)propan-2-one + CO2; Azoarcus sp. [Loschonsky 2014b]
- 2-naphthaldehyde + pyruvate -> (1R)-1-hydroxy-1-(naphthalen-2-yl)propan-2-one + CO2; Azoarcus sp. [Loschonsky 2014b]
- 2-nitrobenzaldehyde + pyruvate -> (R)-1-hydroxy-1-(2-nitrophenyl)propan-2-one + CO2; Azoarcus sp. [Loschonsky 2014b]
- 2-oxobutanoate + lactylthiamine diphosphate -> acetohydroxybutanoate + ?; Zea mays [Roux 1996]
- 2-oxobutanoate + pyruvate -> 2-hydroxy-2-methyl-3-oxopentanoate + CO2; Nicotiana tabacum, Corynebacterium glutamicum, Escherichia coli, Geobacillus stearothermophilus [Lee 2002, Blombach 2009, Vyazmensky 2011, Belenky 2012, Porat 2004]
- 2-oxobutanoate + pyruvate -> 2-hydroxy-2-methyl-3-oxopentanoate + CO2 (60fold higher specificity for 2-ketobutyrate over pyruvate as acceptor); Escherichia coli [Steinmetz 2010]
- 2-oxobutanoate + pyruvate -> 2-propionyl-2-hydroxybutanoate + ? (reaction catalyzed by mutant V375A); Escherichia coli [Chipman 2009]
- 2-oxopropyl 4-bromobenzoate + pyruvate -> ? + CO2; Yersinia pseudotuberculosis [Lehwald 2010]
- 3,4-dihydronaphthalen-2(1H)-one + pyruvate -> ? + CO2; Yersinia pseudotuberculosis [Lehwald 2010]
- 4-(tert-butyl)benzaldehyde + pyruvate -> (R)-1-hydroxy-1-(4-(tert-butyl)phenyl)propan-2-one + CO2; Azoarcus sp. [Loschonsky 2014b]
- 4-ethoxybenzaldehyde + pyruvate -> (R)-1-hydroxy-1-(4-ethoxyphenyl)propan-2-one + CO2; Azoarcus sp. [Loschonsky 2014b]
- 4-ethylbenzaldehyde + pyruvate -> (R)-1-hydroxy-1-(4-ethylphenyl)propan-2-one + CO2; Azoarcus sp. [Loschonsky 2014b]
- 4-hydroxybenzaldehyde + pyruvate -> ? + CO2; Yersinia pseudotuberculosis [Lehwald 2010]
- 4-isopropylbenzaldehyde + pyruvate -> (R)-1-hydroxy-1-(4-isopropylphenyl)propan-2-one + CO2; Azoarcus sp. [Loschonsky 2014b]
- 4-phenylbenzaldehyde + pyruvate -> (R)-1-hydroxy-1-(4-ethylphenyl)propan-2-one + CO2; Azoarcus sp. [Loschonsky 2014b]
- butane-2,3-dione + benzaldehyde -> ? + CO2; Azoarcus sp. [Loschonsky 2014a]
- butane-2,3-dione + pyruvate -> acetylacetoin + CO2; Azoarcus sp. [Loschonsky 2014a]
- cyclohexane-1,2-dione + pyruvate -> ? + CO2; Yersinia pseudotuberculosis [Lehwald 2010]
- cyclohexanone + pyruvate -> ? + CO2; Yersinia pseudotuberculosis [Lehwald 2010]
- dihydro-2H-pyran-3(4H)-one + pyruvate -> 1-(3-hydroxytetrahydro-2H-pyran-3-yl)ethanone + CO2; Azoarcus sp. [Loschonsky 2014a]
- dihydro-2H-pyran-3(4H)-one + pyruvate -> ? + CO2; Yersinia pseudotuberculosis [Lehwald 2010]
- ethyl 3-oxobutanoate + pyruvate -> ? + CO2; Yersinia pseudotuberculosis [Lehwald 2010]
- hexan-3,4-dione + pyruvate -> ? + CO2; Yersinia pseudotuberculosis [Lehwald 2010]
- hexane-3,4-dione + pyruvate -> (S)-3-ethyl-3-hydroxyhexane-2,4-dione + CO2; Azoarcus sp. [Loschonsky 2014a]
- hydroxypyruvate -> ? + CO2; Escherichia coli [Duggleby 2005]
- methylpyruvate + benzaldehyde -> (S)-acetoin + CO2; Azoarcus sp. [Loschonsky 2014a]
- methylpyruvate + pyruvate -> ? + CO2; Yersinia pseudotuberculosis [Lehwald 2010]
- pyruvate + 2-oxobutanoate -> acetohydroxybutanoate; Escherichia coli [Eoyang 1988]
- pyruvate + 2-oxobutanoate -> acetohydroxybutanoate (isoenzyme I shows no product preference, isoenzymes II and III form acetohydroxybutanoate at 180fold and 60fold faster rates, respectively than acetolactate); Salmonella enterica subsp. enterica serovar Typhimurium, Escherichia coli [Barak 1987]

References:
[Ryan 1974] Ryan, E.D.; Kohlhaw, G.B. Subcellular localization of isoleucine-valine biosynthetic enzymes in yeast (1974), J. Bacteriol., 120, 631-637.
[Singh 1988a] Singh, B.K.; Stidham, M.A.; Shaner, D.L. Separation and characterization of two forms of acetohydroxy acid synthase from black mexican sweet corn cells (1988), J. Chromatogr., 444, 251-261.
[Mazur 1987] Mazur, B.J.; Chui, C.F.; Smith, J.K. Isolation and characterization of plant genes coding for acetolactate synthase, the target enzyme for two classes of herbicides (1987), Plant Physiol., 85, 1110-1117.
[Riccardi 1988] Riccardi, G.; DeRossi, E.; Nielsen, E.; DeFelice, M. Detection and characterization of acetohydroxy acid synthase in Spirulina platensis (1988), FEMS Microbiol. Lett., 49, 13-17.
[Barak 1987] Barak, Z.; Chipman, D.M.; Gollop, N. Physiological implications of the specificity of acetohydroxy acid synthase isozymes of enteric bacteria (1987), J. Bacteriol., 169, 3750-3756.
[Shaner 1984] Shaner, D.L.; Anderson, P.C.; Stidham, M.A. Imidazolinones. Potent inhibitors of acetohydroxyacid synthase (1984), Plant Physiol., 76, 545-546.
[Oda 1982] Oda, Y.; Nakano, Y.; Kitaoka, S. Properties and regulation of valine-sensitive acetolactate synthase from mitochondria of Euglena gracilis (1982), J. Gen. Microbiol., 128, 1211-1216.
[DeFelice 1982] DeFelice, M.; Lago, C.T.; Squires, C.H.; Calvo, J.M. Acetohydroxy acid synthase isoenzymes of Escherichia coli K12 and Salmonella typhimurium (1982), Ann. Microbiol., 133A, 251-256.
[Semeraro 1977] Semeraro, R.J.; Wixom, R.L. Studies in valine biosynthesis. X. The acetolactate synthase from Rhodopseudomonas spheroides (1977), Microbios, 20, 7-14.
[Holtzclaw 1975] Holtzclaw, W.D.; Chapman, L.F Degradative acetolactate synthase of Bacillus subtilis: purification and properties (1975), J. Bacteriol., 121, 917-922.
[Blatt 1972] Blatt, J.M.; Pledger, W.J.; Umbarger, H.E. Isoleucine and valine metabolism in Escherichia coli. XX. Multiple forms of acetohydroxy acid synthetase (1972), Biochem. Biophys. Res. Commun., 48, 444-450.
[Chang 1997a] Chang, A.K.; Duggleby, R.G. Expression, purification and characterization of Arabidopsis thaliana acetohydroxyacid synthase (1997), Biochem. J., 327, 161-169.
[Chang 1998] Chang, A.K.; Duggleby, R.G. Herbicide-resistant forms of Arabidopsis thaliana acetohydroxyacid synthase: characterization of the catalytic properties and sensitivity to inhibitors of four defined mutants (1998), Biochem. J., 333, 765-777.
[Hill 1997] Hill, C.H.; Pang, S.S.; Duggleby, R.G. Purification of Escherichia coli acetohydroxyacid synthase isoenzyme II and reconstitution of active enzyme from its individual pure subunits (1997), Biochem. J., 327, 891-898.
[Roux 1996] Roux, C.; Delfourne, E.; Bastide, J. Activation and inhibition of maize acetohydroxyacid synthase by thiamine analogues (1996), Plant Physiol. Biochem., 34, 293-299.
[Southan 1996] Southan, M.D.; Copeland, L. Physical and kinetic properties of acetohydroxyacid synthase from wheat leaves (1996), Physiol. Plant., 98, 824-832.
[Singh 1992] Singh, B.; Szamosi, I.; Hand, J.M.; Misra, R. Arabidopsis acetohydroxyacid synthase expressed in Escherichia coli is insensitive to the feedback inhibitors (1992), Plant Physiol., 99, 812-815.
[Kil 1998] Kil, M.W.; Chang, S.I. Expression in Escherichia coli, purification, and characterization of the tobacco sulfonylurea herbicide-resistant recombinant acetolactate synthase and its interaction with the triazolopyrimidine herbicides (1998), J. Biochem. Mol. Biol., 31, 287-295.
[Joo 1998] Joo, H.S.; Kim, S.S. Purification and characterization of the catabolic alpha-acetolactate synthase from Serratia marcescens (1998), J. Biochem. Mol. Biol., 31, 37-43.
[Chong 1997] Chong, C.K.; Chang, S.I.; Choi, J.D. Purification and characterization of acetolactate synthase from barley (1997), J. Biochem. Mol. Biol., 30, 274-279.
[Eoyang 1988] Eoyang, L.; Silverman, P.M. Purification and assays of acetolactate synthase I from Escherichia coli K-12 (1988), Methods Enzymol., 166, 435-445.
[Phalip 1995] Phalip, V.; Schmitt, P.; Divies, C. Purification and characterization of the catabolic alpha-acetolactate synthase from Leuconostoc mesenteroides subsp. cremonis (1995), Curr. Microbiol., 31, 316-321.
[Chang 1997b] Chang, S.I.; Kang, M.K.; Choi, J.D.; Namgoong, S.K. Soluble overexpression in Escherichia coli, and purification and characterization of wild-type recombinant tobacco acetolactate synthase (1997), Biochem. Biophys. Res. Commun., 234, 549-553.
[Snoep 1992] Snoep, J.L.; Teixeira de Mattos, M.J.; Starrenburg, M.J.C.; Hugenholtz, J. Isolation, characterization, and physiological role of the pyruvate dehydrogenase complex and alpha-acetolactate synthase of Lactococcus lactis subsp. lactis bv. diacetylactis (1992), J. Bacteriol., 174, 4838.-4841.
[Lee 2002] Lee, B.W.; Choi, J.D.; Yoon, M.Y. Steady-state kinetics of the recombinant acetohydroxy acid synthase from tobacco (2002), Bull. Korean Chem. Soc., 23, 765-768.
[Duggleby 2005] Duggleby, R.G. Suicide inhibition of acetohydroxyacid synthase by hydroxypyruvate (2005), J. Enzyme Inhib. Med. Chem., 20, 1-4.
[Elisakova 2005] Elisakova, V.; Patek, M.; Holatko, J.; Nesvera, J.; Leyval, D.; Goergen, J.L.; Delaunay, S. Feedback-resistant acetohydroxy acid synthase increases valine production in Corynebacterium glutamicum (2005), Appl. Environ. Microbiol., 71, 207-213.
[Lee 2006] Lee, Y.T.; Duggleby, R.G. Mutations in the regulatory subunit of yeast acetohydroxyacid synthase affect its activation by MgATP (2006), Biochem. J., 395, 331-336.
[Vinogradov 2006] Vinogradov, V.; Vyazmensky, M.; Engel, S.; Belenky, I.; Kaplun, A.; Kryukov, O.; Barak, Z.; Chipman, D.M. Acetohydroxyacid synthase isozyme I from Escherichia coli has unique catalytic and regulatory properties (2006), Biochim. Biophys. Acta, 1760, 356-363.
[Wang 2007] Wang, J.G.; Xiao, Y.J.; Li, Y.H.; Ma, Y.; Li, Z.M. Identification of some novel AHAS inhibitors via molecular docking and virtual screening approach (2007), Bioorg. Med. Chem., 15, 374-380.
[Kim 2005] Kim, J.; Choi, J.; Kim, B.; Yoon, M. Characterization of the catalytic properties of recombinant acetohydroxyacid synthase from tobacco (2005), Bull. Korean Chem. Soc., 26, 260-264.
[Le 2005b] Le, D.T.; Choi, J. FAD-independent and herbicide-resistant mutants of tobacco acetohydroxy acid synthase (2005), Bull. Korean Chem. Soc., 26, 916-920.
[Choi 2006] Choi, K.; Noh, K.M.; Choi, J.; Park, J.; Won, H.; Kim, J.; Kim, J.; Yoon, M. Sulfonylurea is a non-competitive inhibitor of acetohydroxyacid synthase from Mycobacterium tuberculosis (2006), Bull. Korean Chem. Soc., 27, 1697-1700.
[Karim 2006] Karim, M.; Shim, M.; Kim, J.; Choi, K.; Kim, J.; Choi, J.; Yoon, M. The catalytic role of the W573 in the mobile loop of recombinant acetohydroxyacid synthase from tobacco (2006), Bull. Korean Chem. Soc., 27, 549-555.
[Chipman 2006] Chipman, D.M.; Duggleby, R.G.; Tittmann, K. Mechanisms of acetohydroxyacid synthases (2006), Curr. Opin. Chem. Biol., 10, 88.
[Choi 2005] Choi, K.J.; Yu, Y.G.; Hahn, H.G.; Choi, J.D.; Yoon, M.Y. Characterization of acetohydroxyacid synthase from Mycobacterium tuberculosis and the identification of its new inhibitor from the screening of a chemical library (2005), FEBS Lett., 579, 4903-4910.
[Le 2005c] Le, D.T.; Yoon, M.Y.; Kim, Y.T.; Choi, J.D. Roles of three well-conserved arginine residues in mediating the catalytic activity of tobacco acetohydroxy acid synthase (2005), J. Biochem., 138, 35-40.
[Kaplun 2006] Kaplun, A.; Vyazmensky, M.; Zherdev, Y.; Belenky, I.; Slutzker, A.; Mendel, S.; Barak, Z.; Chipman, D.M.; Shaanan, B. Structure of the regulatory subunit of acetohydroxyacid synthase isozyme III from Escherichia coli (2006), J. Mol. Biol., 357, 951-963.
[Lee 2005] Lee, C.R.; Koo, B.M.; Cho, S.H.; Kim, Y.J.; Yoon, M.J.; Peterkofsky, A.; Seok, Y.J. Requirement of the dephospho-form of enzyme IIANtr for derepression of Escherichia coli K-12 ilvBN expression (2005), Mol. Microbiol., 58, 334-344.
[Chatterjee 2006] Chatterjee, A.; Dastidar, K.G.; Maitra, S.; Das-Chatterjee, A.; Dihazi, H.; Eschrich, K.; Majumder, A.L. sll1981, an acetolactate synthase homologue of Synechocystis sp. PCC6803, functions as L-myo-inositol 1-phosphate synthase (2006), Planta, 224, 367-379.
[McCourt 2005] McCourt, J.A.; Duggleby, R.G. How an enzyme answers multiple-choice questions (2005), Trends Biochem. Sci., 30, 222-225.
[Blombach 2009] Blombach, B.; Hans, S.; Bathe, B.; Eikmanns, B.J. Acetohydroxyacid synthase, a novel target for improvement of L-lysine production by Corynebacterium glutamicum (2009), Appl. Environ. Microbiol., 75, 419-427.
[Atsumi 2009] Atsumi, S.; Li, Z.; Liao, J.C. Acetolactate synthase from Bacillus subtilis serves as a 2-ketoisovalerate decarboxylase for isobutanol biosynthesis in Escherichia coli (2009), Appl. Environ. Microbiol., 75, 6306-6311.
[Choi 2007a] Choi, K.J.; Noh, K.M.; Kim, D.E.; Ha, B.H.; Kim, E.E.; Yoon, M.Y. Identification of the catalytic subunit of acetohydroxyacid synthase in Haemophilus influenzae and its potent inhibitors (2007), Arch. Biochem. Biophys., 466, 24-30.
[Choi 2007b] Choi, K.; Pham, C.N.; Jung, H.; Han, S.; Choi, J.; Kim, J.; Yoon, M. Expression of acetohydroxyacid synthase from Bacillus anthracis and its potent inhibitors (2007), Bull. Korean Chem. Soc., 28, 1109-1113.
[Chipman 2009] Chipman, D.; Barak, Z.; Shaanan, B.; Vyazmensky, M.; Binshtein, E.; Belenky, I.; Temam, V.; Steinmetz, A.; Golbik, R.; Tittmann, K. Origin of the specificities of acetohydroxyacid synthases and glyoxylate carboligase (2009), J. Mol. Catal. B, 61, 50-55.
[Steinmetz 2010] Steinmetz, A.; Vyazmensky, M.; Meyer, D.; Barak, Z.E.; Golbik, R.; Chipman, D.M.; Tittmann, K. Valine 375 and phenylalanine 109 confer affinity and specificity for pyruvate as donor substrate in acetohydroxy acid synthase isozyme II from Escherichia coli (2010), Biochemistry, 49, 5188-5199.
[Vyazmensky 2011] Vyazmensky, M.; Steinmetz, A.; Meyer, D.; Golbik, R.; Barak, Z.; Tittmann, K.; Chipman, D.M. Significant catalytic roles for Glu47 and Gln 110 in all four of the C-C bond-making and -breaking steps of the reactions of acetohydroxyacid synthase II (2011), Biochemistry, 50, 3250-3260.
[Yoon 2010] Yoon, M.; Gedi, V.; Kim, J.; Park, Y.; Kim, D.; Park, E.; Choi, J. Structural and functional evaluation of three well-conserved serine residues in tobacco acetohydroxyacid synthase (2010), Biochimie, 92, 65-70.
[Pham 2010] Pham, N.C.; Moon, J.Y.; Cho, J.H.; Lee, S.J.; Park, J.S.; Kim, D.E.; Park, Y.; Yoon, M.Y. Characterization of acetohydroxyacid synthase I from Escherichia coli K-12 and identification of its inhibitors (2010), Biosci. Biotechnol. Biochem., 74, 2281-2286.
[Lang 2011] Lang, Z.F.; Shen, J.J.; Cai, S.; Zhang, J.; He, J.; Li, S.P. Expression, characterization, and site-directed mutation of a multiple herbicide-resistant acetohydroxyacid synthase (rAHAS) from Pseudomonas sp. Lm10 (2011), Curr. Microbiol., 63, 145-150.
[Choi 2010] Choi, J.; Gedi, V.; Pham, C.; Ryu, K.; Lee, H.; Kim, G.; Yoon, M. Site-directed mutagenesis of catalytic and regulatory subunits of Mycobacterium tuberculosis acetohydroxyacid synthase (2010), Enzyme Microb. Technol., 46, 304-308.
[Belenky 2012] Belenky, I.; Steinmetz, A.; Vyazmensky, M.; Barak, Z.; Tittmann, K.; Chipman, D.M. Many of the functional differences between acetohydroxyacid synthase (AHAS) isozyme I and other AHASs are a result of the rapid formation and breakdown of the covalent acetolactate-thiamin diphosphate adduct in AHAS I (2012), FEBS J., 279, 1967-1979.
[Singh 2011] Singh, V.; Chandra, D.; Srivastava, B.S.; Srivastava, R. Biochemical and transcription analysis of acetohydroxyacid synthase isoforms in Mycobacterium tuberculosis identifies these enzymes as potential targets for drug development (2011), Microbiology, 157, 29-37.
[Vyazmensky 2000] Vyazmensky, M.; Barak, Z.; Chipman, D.M., Eichler, J. Characterization of acetohydroxy acid synthase activity in the archaeon Haloferax volcanii (2000), Comp. Biochem. Physiol. B Biochem. Mol. Biol., 125, 205-210.
[Lehwald 2010] Lehwald, P.; Richter, M.; Roehr, C.; Liu, H.; Mueller, M. Asymmetric intermolecular crossed aldehyde-ketone condensation through enzymatic carboligation reaction (2010), Angew. Chem. Int. Ed. Engl., 49, 2389-2392.
[Loschonsky 2014a] Loschonsky, S.; Wacker, T.; Waltzer, S.; Giovannini, P.P.; McLeish, M.J.; Andrade, S.L.; Mueller, M. Extended reaction scope of thiamine diphosphate dependent cyclohexane-1,2-dione hydrolase: from C-C bond cleavage to C-C bond ligation (2014), Angew. Chem. Int. Ed. Engl., 53, 14402-14406.
[Eram 2015] Eram, M.; Sarafuddin, B.; Gong, F.; Ma, K. Characterization of acetohydroxyacid synthase from the hyperthermophilic bacterium (2015), Biochem. Biophys. Rep., 4, 89-97.
[Guo 2014] Guo, X.W.; Zhang, Y.H.; Cao, C.H.; Shen, T.; Wu, M.Y.; Chen, Y.F.; Zhang, C.Y.; Xiao, D.G. Enhanced production of 2,3-butanediol by overexpressing acetolactate synthase and acetoin reductase in Klebsiella pneumoniae (2014), Biotechnol. Appl. Biochem., 61, 707-715.
[Loschonsky 2014b] Loschonsky, S.; Waltzer, S.; Fraas, S.; Wacker, T.; Andrade, S.L.; Kroneck, P.M.; Mueller, M. Catalytic scope of the thiamine-dependent multifunctional enzyme cyclohexane-1,2-dione hydrolase (2014), ChemBioChem, 15, 389-392.
[Sommer 2015] Sommer, B.; von Moeller, H.; Haack, M.; Qoura, F.; Langner, C.; Bourenkov, G.; Garbe, D.; Loll, B.; Brueck, T. Detailed structure-function correlations of Bacillus subtilis acetolactate synthase (2015), ChemBioChem, 16, 110-118.
[Loschonsky 2014c] Loschonsky, S.; Waltzer, S.; Brecht, V.; Mueller, M. Elucidation of the enantioselective cyclohexane-1,2-dione hydrolase catalyzed formation of (S)-acetoin (2014), ChemCatChem, 6, 969-972.
[Gokhale 2015] Gokhale, K.; Tilak, B. Mechanisms of bacterial acetohydroxyacid synthase (AHAS) and specific inhibitors of Mycobacterium tuberculosis AHAS as potential drug candidates against tuberculosis (2015), Curr. Drug Targets, 16, 689-699.
[Baig 2013] Baig, I.A.; Gedi, V.; Lee, S.C.; Koh, S.H.; Yoon, M.Y. Role of a highly conserved proline-126 in ThDP binding of Mycobacterium tuberculosis acetohydroxyacid synthase (2013), Enzyme Microb. Technol., 53, 243-249.
[Baig 2014] Baig, I.A.; Moon, J.Y.; Kim, M.S.; Koo, B.S.; Yoon, M.Y. Structural and functional significance of the highly-conserved residues in Mycobacterium tuberculosis acetohydroxyacid synthase (2014), Enzyme Microb. Technol., 58-59, 52-59.
[Nguyen 2016] Nguyen, D.; Lipscomb, G.; Schut, G.; Vaccaro, B.; Basen, M.; Kelly, R.; Adams, M. Temperature-dependent acetoin production by Pyrococcus furiosus is catalyzed by a biosynthetic acetolactate synthase and its deletion improves ethanol production (2016), Metab. Eng., 34, 71-79.
[Ochogavia 2014] Ochogavia, A.C.; Breccia, G.; Vega, T.; Felitti, S.A.; Picardi, L.A.; Nestares, G. Acetohydroxyacid synthase activity and transcripts profiling reveal tissue-specific regulation of ahas genes in sunflower (2014), Plant Sci., 224, 144-150.
[Cheng 2016] Cheng, M.; Yoshiyasu, H.; Okano, K.; Ohtake, H.; Honda, K. Redirection of the reaction specificity of a thermophilic acetolactate synthase toward acetaldehyde formation (2016), PLoS ONE, 11, e0146146.
[Porat 2004] Porat, I.; Vinogradov, M.; Vyazmensky, M.; Lu, C.D.; Chipman, D.M.; Abdelal, A.T.; Barak, Z. Cloning and characterization of acetohydroxyacid synthase from Bacillus stearothermophilus (2004), J. Bacteriol., 186, 570-574.
[Lonhienne 2017a] Lonhienne, T.; Garcia, M.D.; Guddat, L.W. The role of a FAD cofactor in the regulation of acetohydroxyacid synthase by redox signaling molecules (2017), J. Biol. Chem., 292, 5101-5109.
[Lonhienne 2017b] Lonhienne, T.; Garcia, M.; Noble, C.; Harmer, J.; Fraser, J.; Williams, C.; Guddat, L. High resolution crystal structures of the acetohydroxyacid synthase-pyruvate complex provide new insights into its catalytic mechanism (2017), ChemistrySelect, 2, 11981-11988 .
[Liu 2019] Liu, Y.; Wang, X.; Zhan, J.; Hu, J. The 138th residue of acetohydroxyacid synthase in Corynebacterium glutamicum is important for the substrate binding specificity (2019), Enzyme Microb. Technol., 129, 109357 .
[Garcia 2017a] Garcia, M.D.; Wang, J.G.; Lonhienne, T.; Guddat, L.W. Crystal structure of plant acetohydroxyacid synthase, the target for several commercial herbicides (2017), FEBS J., 284, 2037-2051 .
[Garcia 2017b] Garcia, M.D.; Nouwens, A.; Lonhienne, T.G.; Guddat, L.W. Comprehensive understanding of acetohydroxyacid synthase inhibition by different herbicide families (2017), Proc. Natl. Acad. Sci. USA, 114, E1091-E1100 .
[Lonhienne 2018] Lonhienne, T.; Garcia, M.D.; Pierens, G.; Mobli, M.; Nouwens, A.; Guddat, L.W. Structural insights into the mechanism of inhibition of AHAS by herbicides (2018), Proc. Natl. Acad. Sci. USA, 115, E1945-E1954 .
[Fang 2020] Fang, J.; Wan, C.; Wang, W.; Ma, L.; Wang, X.; Cheng, C.; Zhou, J.; Qiao, Y.; Wang, X. Engineering herbicide-tolerance rice expressing an acetohydroxyacid synthase with a single amino acid deletion (2020), Int. J. Mol. Sci., 21, 1265.